Interaction between T follicular helper (Tfh) and B cells initiating synergetic effect of IL-21/IL-21R and CD40 ligand (CD40L)/CD40 to promote plasma cell differentiation and antibody production in EAE
T Follicular Helper-Like Cells Are Involved in the Pathogenesis of Experimental Autoimmune Encephalomyelitis. Jun Guo, et al. Front Immunol. 2018;9:944. PMC5949363, Figure 7

Schematic diagram of interaction between T follicular helper (Tfh) and B cells initiating synergetic effect of IL-21/IL-21R and CD40 ligand (CD40L)/CD40 to promote plasma cell differentiation and antibody production in EAE. (A) The process of antigen-activated T cells and B cells migrating to the B cell follicles, where enables B cells receive helper signals from Tfh cells. Red pentacle cells stand for dentritic cells and green pentacle ones for follicular dentritic cells. (B) At the T-B border, B cells receive signals from cognate CD4+ T cells to activate and proliferate. (C) Within the germinal centers (GCs), MOG-specific B cells recognize antigen and present it to Tfh cells. After receiving activation signal of MHC-peptide complex and ICOSL from B cells, Tfh cells secret large amount of IL-21 and express CD40L. IL-21 and CD40L bind to the relevant receptor and ligand on B cells, respectively. The ligation of CD40L and CD40 promote the stabilization of NF-κB-inducing kinase (NIK), and activate the downstream pathway, which lead the formation of P52 and initiate the expression of B lymphocyte-induced maturation protein-1 (Blimp-1). IL-21 receptor activates the JAK/STAT3 pathway and phosphorylated STAT3 (p-STAT3) promotes the expression of Blimp-1. Moreover, P-STAT3 could also upregulate the expression of NIK, probably through stimulating the de novo synthesis of NIK (red thin arrow). Thus, the signal provided by IL-21 and CD40L synergistically facilitates the differentiation of B cells and autoantibody production.

Automatic matches of the figure's words to Homo sapiens gene names (unchecked): ICOS, CD40, BCR, SYK, CA1, PC, MOG
